# Starch <=> Cyclomaltodextrin
KEGG reaction R11260

[Equation]
Starch <=> Cyclomaltodextrin

[Compounds]
- Starch (C00369, (C12H20O10)n)
- Cyclomaltodextrin (C00973, (C6H10O5)n)

[Pathways]
- Starch and sucrose metabolism (map00500)
- Metabolic pathways (map01100)

[Enzymes]
- cyclomaltodextrin glucanotransferase (EC 2.4.1.19)

[Orthologs]
- cyclomaltodextrin glucanotransferase (cgt, K00701)
